Organism: Homo sapiens
Source: miRTarBase
Content: experimentally tested microRNA to target interactions; genes are those of the organism named

Repressed targets with strong evidence (11):
- AZIN1 (antizyme inhibitor 1): ChIP-seq, Immunohistochemistry, In situ hybridization, Luciferase reporter assay, qRT-PCR, Western blot (site GGUGGAAAGAAAUUGAUCAUGAA); PMID 23868013
- CFTR (CF transmembrane conductance regulator): Luciferase reporter assay (site CACACACUGAAGAAGCACCAAUCAUGAAUU); PMID 23555973
- CREB1 (cAMP responsive element binding protein 1): Luciferase reporter assay (site AUCAUCGA, UAGUACU); Luciferase reporter assay, westernblotting, qrt-pcr; PMID 26844702, 34004029
- FGF20 (fibroblast growth factor 20): Luciferase reporter assay, Western blot (site UUGACUAGAAAUAGAUCAUGAU); PMID 18252210
- GBP2 (guanylate binding protein 2): Luciferase reporter assay, Microarray, qRT-PCR; PMID 22864358
- GRB2 (growth factor receptor bound protein 2): Luciferase reporter assay, Western blot (site UUGGAAUUGGUGUAUAUCAUGAA); PMID 19531230
- HIF1A (hypoxia inducible factor 1 subunit alpha): Luciferase reporter assay, qRT-PCR, Western blot (site AGGCAGUAACCUUUCAUCAUGAU, AGGCAGUAACCUUUCAGCCUCGU); PMID 27815672
- KRAS (KRas proto-oncogene, GTPase): Luciferase reporter assay, qRT-PCR, Western blot (site UUUGUAAUAUUUUUGUCAUGAAC, UUUGUAAUAUUUUUGCAGCTGAC); PMID 23880861
- MET (MET proto-oncogene, receptor tyrosine kinase): Luciferase reporter assay (site CAUCAUGA, GUAGUACU); PMID 26844702
- RUNX2 (RUNX family transcription factor 2): Luciferase reporter assay; PMID 23353875
- TYMS (thymidylate synthetase): Luciferase reporter assay, qRT-PCR, Western blot; PMID 23915286

Weak evidence from HITS-CLIP, PMID 19536157 (4):
MBNL1, NINJ1, DGKE, BBS2

Weak evidence from HITS-CLIP, PMID 22927820 (2):
MTMR9 ENTPD4

Weak evidence from HITS-CLIP, PMID 23313552 (4):
- CHD9 (chromodomain helicase DNA binding protein 9)
- LONRF3 (LON peptidase N-terminal domain and ring finger 3)
- MRPS25 (mitochondrial ribosomal protein S25)
- STK38 (serine/threonine kinase 38)

Weak evidence from HITS-CLIP, PMID 23824327 (20):
ALDOA, FGF9, GABPB1, HAUS2, HRH4, HYCC2, ITIH5, KLHL4, LEMD2, NEK9, NUBPL, PDLIM3, RPL24, SCNN1G, SLC1A5, SLC28A1, SPATS2L, TCF20, TM4SF5, ZNF584

Weak evidence from HITS-CLIP, PMID 27418678 (1):
MDM4

Weak evidence from PAR-CLIP, PMID 20371350 (6):
- ERBIN (erbb2 interacting protein)
- NSA2 (NSA2 ribosome biogenesis factor)
- PLEKHA1 (pleckstrin homology domain containing A1)
- SERBP1 (SERPINE1 mRNA binding protein 1)
- TFAP2A (transcription factor AP-2 alpha)
- WDR45B (WD repeat domain 45B)

Weak evidence from PAR-CLIP, PMID 21572407 (7):
FAM3C, COX6B1, SPRYD4, BRWD1, MAFK, FKBP1A, YIPF6

Weak evidence from PAR-CLIP, PMID 22012620 (4):
HACD3, TGIF2LX, LRIG3, GPR135

Weak evidence from PAR-CLIP, PMID 22100165 (1):
SCAMP1

Weak evidence from PAR-CLIP, PMID 22291592 (1):
FKBP1C

Weak evidence from PAR-CLIP, PMID 23446348 (5):
HSP90B1 LONRF2 TMEM229B UGT2B4 ZNF780A

Weak evidence from PAR-CLIP, PMID 23592263 (6):
- STARD7 (StAR related lipid transfer domain containing 7)
- EDN1 (endothelin 1)
- SMU1 (SMU1 DNA replication regulator and spliceosomal factor)
- ATXN1 (ataxin 1)
- HIVEP1 (HIVEP zinc finger 1)
- C5orf22 (chromosome 5 open reading frame 22)

Weak evidence from PAR-CLIP, PMID 24398324 (2):
SSC5D, MAPK8

Weak evidence from PAR-CLIP, PMID 26701625 (4):
AFMID POTEG POTEM ULBP2

Weak evidence from PAR-CLIP, PMID 27292025 (3):
- COX8A (cytochrome c oxidase subunit 8A)
- DCBLD2 (discoidin, CUB and LCCL domain containing 2)
- RAB5C (RAB5C, member RAS oncogene family)

microRNA: hsa-miR-433-3p
